Data on one enzyme class from the literature (BRENDA) (part 11 of 13)

Jamroze, A.; Perugino, G.; Valenti, A.; Rashid, N.; Rossi, M.; Akhtar, M.; Ciaramella, M. The reverse gyrase from Pyrobaculum calidifontis, a novel extremely thermophilic DNA topoisomerase endowed with DNA unwinding and annealing activities (2014), J. Biol. Chem., 289, 3231-3243.
Organisms: Pyrobaculum calidifontis
Substrates and products: the enzyme also catalyzes ATP-dependent unwinding of synthetic Holliday junctions and ATP-stimulated annealing of unconstrained single-stranded oligonucleotides; negatively supercoiled DNA -> positively supercoiled DNA (the enzyme catalyzes a ATP-dependent DNA-positive supercoiling reaction of closed DNA plasmids. ATP is required for a correct coordination of DNA cleavage. The enzyme is able to induce positive supercoiling with ATP concentrations of 0.0001 mM. The efficiency of the reaction increases with increasing nucleotide concentrations, with an optimum between 0.1 and 1.0 mM. In the absence of ATP, the enzyme shows weak type I topoisomerase-like DNA relaxation activity. At all temperatures, relaxed and/or positive topoisomers are produced when a certain amount of the negative substrate is still present, thus suggesting that the enzyme is highly processive, i.e. it performs multiple supercoiling cycles before detaching from DNA and attacking a new substrate molecule. In the absence of ATP the enzyme shows weak type I topoisomerase-like DNA relaxation activity)
Metals and ions: Ca2+ (the enzyme requires divalent cations for catalysis: Mg2+, Ca2+, and, at much lesser extent, Co2+-supports positive supercoiling, whereas Mn2+, Zn2+, Ni2+, and Cu2+ are essentially ineffective); Co2+ (the enzyme requires divalent cations for catalysis: Mg2+, Ca2+, and, at much lesser extent, Co2+-supports positive supercoiling, whereas Mn2+, Zn2+, Ni2+, and Cu2+ are essentially ineffective); Mg2+ (the enzyme requires divalent cations for catalysis: Mg2+, Ca2+, and, at much lesser extent, Co2+-supports positive supercoiling, whereas Mn2+, Zn2+, Ni2+, and Cu2+ are essentially ineffective); NaCl (the enzyme is active over a wide range of NaCl concentrations: it catalyzes positive supercoiling from below 1 M, and shows slight relaxation activity even at 1.2 M)
Inhibitors (-): ATP (inhibition of the ATP hydrolysis reaction at ATP concentrations higher than 0.3 mM)
Function: physiological function (the enzyme might be involved in the physiological adaptation to high growth temperature, may be involved in preservation of genome stability)
pH optimum: 8 (DNA unwinding assay at)
Temperature optimum: 55 °C (DNA unwinding assay at)
Temperature range: 50-100 °C (ATP-dependent positive supercoiling activity requires high temperature: whereas at 50 °C the enzyme shows only a weak DNA relaxation activity, both the amount and linking number of positive topoisomers increases with temperature. In reactions above 90 °C all products are highly positive, and a significant activity is seen even at 100°C); 60-80 °C (in the absence of ATP the enzyme shows weak type I topoisomerase-like DNA relaxation activity. This activity can only be seen between 60 and 80 °C, whereas at higher temperatures the plasmid was converted into nicked form)
Cloning: expression in Escherichia coli

Hanaoka, K.; Shoji, M.; Kondo, D.; Sato, A.; Yang, M.Y.; Kamiya, K.; Shiraishi, K. Substrate-mediated proton relay mechanism for the religation reaction in topoisomerase II (2013), J. Biomol. Struct. Dyn., 32, 1759-1765.
Organisms: Saccharomyces cerevisiae
Reaction and mechanism: ATP-dependent breakage, passage and rejoining of double-stranded DNA (metal-dependent general acid-base catalysis, quantum mechanical/molecular mechanical calculations for the topo II religation reaction, substrate-mediated proton transfer pathway, which involves the 3'-OH nucleophile, the reactive phosphate, water, Arg781, and Tyr782, metal A stabilizes the transition states, which is consistent with a two-metal mechanism in topo II, overview)

Bizard, A.; Garnier, F.; Nadal, M. TopR2, the second reverse gyrase of Sulfolobus solfataricus, exhibits unusual properties. (2011), J. Mol. Biol., 408, 839-849.
Organisms: Saccharolobus solfataricus
Substrates and products: negatively supercoiled DNA + ATP + H2O -> highly positively supercolied DNA + ADP + phosphate (activity of TopR2 of is strictly dependent on the presence of ATP. The enzyme exhibits an high intrinsic processivity. It is able to introduce a very high number of positive superturns in DNA)
Metals and ions: NaCl (in the presence of a low amount of NaCl (10 mM), TopR2 is able to produce DNA with a very high number of positive superturns. At 100 mM NaCl TopR2 produces the highest amount of this highly positively supercoiled DNA. Further increase in NaCl concentration until 400 mM does not provide a further higher amount of positively supercoiled DNA. At 600 mM NaCl, the presence of some positively supercoiled topoisomers is still observed but no more at 800 mM)
pH optimum: 8 (assay at)
Temperature optimum: 70 °C
Temperature range: 60-85 °C (the temperature at which the higher amount of substrate is converted by TopR2 is 70 °C. Above 70 °C, the quantity of converted substrate progressively diminishes and is no more detectable at 90 °C. A decrease in temperature below 70 °C leads to a decrease in the amount of converted substrate. Second, the amount of positive supercoils introduced by TopR2 into the substrate is very high at all temperatures at which TopR2 is active (between 60 °C and 85 °C))
Cloning: expression in Escherichia coli

Ponder, J.; Yoo, B.H.; Abraham, A.D.; Li, Q.; Ashley, A.K.; Amerin, C.L.; Zhou, Q.; Reid, B.G.; Reigan, P.; Hromas, R.; Nickoloff, J.A.; LaBarbera, D.V. Neoamphimedine circumvents metnase-enhanced DNA topoisomerase IIalpha activity through ATP-competitive inhibition (2011), Mar. Drugs, 9, 2397-2408.
Organisms: Homo sapiens
Substrates and products: TopoIIalpha-mediated catenation of plasmid DNA and kinetoplast DNA comprising small interlocked supercoiled circular DNA
Cofactors: ATP (Km is 0.39 mM)
Metals and ions: Mg2+ (required)
Activators (+): DNA repair protein metnase (enhances TopoIIalpha activity and increases resistance to TopoII? poisons)
Inhibitors (-): doxorubicin; etoposide; ICRF-193 (a TopoIIalpha inhibitor that binds allosterically in proximity to the N-terminal ATPase site, DNA repair protein metnase increases resistance of the enzyme to ICRF-193); another marine alkaloids from Xestospongia sp., amphimedine, is biologically inactive as an antitumor agent; neoamphimedine (a marine alkaloid from Xestospongia sp., potently inhibits TopoIIalpha-dependent DNA decatenation in the presence of Metnase , circumvents DNA repair protein metnase-enhanced DNA topoisomerase IIalpha activity through ATP-competitive inhibition by binding ata the N-terminal ATPase sites of TopoIIalpha, key interactions observed with neoamphimedine are a network of hydrogen bonds with Ser148, Ser149, and Asn150, and with Asn91 through an ordered water molecule , molecular modeling, oveview)
IC50: 0.0005 mM for neoamphimedine (inhibition of DNA catenation, pH 8.0, 39°C); 0.002 mM for neoamphimedine (inhibition of ATPase activity, pH 8.0, 39°C)
Function: physiological function (the enzyme plays a critical role in cell cycle progression by relieving various types of topological strain induced in DNA double strands during replication, transcription, and chromosome segregation)
Source tissue: HEK-293 cell
pH optimum: 8
Temperature optimum: 39 °C
Application: drug development (type IIalpha DNA topoisomerase is among the most important clinical drug targets for the treatment of cancer)

Corbett, K.D.; Benedetti, P.; Berger, J.M. Holoenzyme assembly and ATP-mediated conformational dynamics of topoisomerase VI (2007), Nat. Struct. Mol. Biol., 14, 611-609.
Organisms: Methanosarcina mazei, Methanosarcina mazei DSM 3647, Saccharolobus shibatae
Natural substrates and products: DNA + ATP + H2O -> ? (the enzyme helps disentangle chromosomes to facilitate cell division) [Saccharolobus shibatae, Methanosarcina mazei, Methanosarcina mazei DSM 3647]
Substrates and products: DNA + ATP + H2O -> ? (the enzyme helps disentangle chromosomes to facilitate cell division. ATP binding elicits a major structural reorganization that is propagated to the DNA-cleavage center of the enzyme, explaining how ATP is coupled to DNA capture and strand scission) [Saccharolobus shibatae, Methanosarcina mazei, Methanosarcina mazei DSM 3647]
Function: physiological function (the enzyme helps disentangle chromosomes to facilitate cell division) [Saccharolobus shibatae, Methanosarcina mazei]
Variants: S424C (cysteine substitution mutant capable of forming an intersubunit disulfide bond upon ATP-induced dimerization. The mutant protein has a smaller radius of gyration (Rg) than the apoprotein.) [Saccharolobus shibatae]
Subunits: heterotetramer (2 * 42127 (subunit A) + 2 * 68760, calculated from sequence) [Methanosarcina mazei]
Molecular weight: 22000 Da [Methanosarcina mazei]; 42127 Da (2 * 42127 (subunit A) + 2 * 68760, calculated from sequence) [Methanosarcina mazei]; 68760 Da (2 * 42127 (subunit A) + 2 * 68760, calculated from sequence) [Methanosarcina mazei]
Crystal structure: hanging-drop method at 19°C, crystal structure is determined at 4.0 A resolution. The 220000 Da heterotetramer adopts a twin-gate architecture, in which a pair of ATPase domains at one end of the enzyme is poised to coordinate DNA movements into the enzyme and through a set of DNA-cleaving domains at the other end [Methanosarcina mazei]
Cloning: expression in Escherichia coli [Saccharolobus shibatae, Methanosarcina mazei]

Schmidt, B.H.; Osheroff, N.; Berger, J.M. Structure of a topoisomerase II-DNA-nucleotide complex reveals a new control mechanism for ATPase activity (2012), Nat. Struct. Mol. Biol., 19, 1147-1154.
Organisms: Saccharomyces cerevisiae
Substrates and products: substrate is negatively-supercoiled plasmid DNA
Cofactors: ATP (the K-loop couples DNA binding to ATPase activity)
Metals and ions: Mg2+ (required)
Inhibitors (-): AMP-PNP (structure analysis of a fully-catalytic Saccharomyces cerevisiae topoisomerase II homodimer complexed with DNA and the nonhydrolyzable ATP analogue, overview. The enzyme adopts a domain-swapped configuration wherein the ATPase domain of one protomer sits atop the nucleolytic region of its partner subunit. This organization produces an unexpected interaction between the bound DNA and a conformational transducing element in the ATPase domain, which is critical for both DNA-stimulated ATP hydrolysis and global topoisomerase activity. Three dimerization interfaces can each exist in an associated or dissociated state, giving rise to significant conformational variability within a population)
Function: the K-loop couples DNA binding to ATPase activity; physiological function (type IIA topoisomerases control DNA supercoiling and disentangle chromosomes by a complex, ATP-dependent strand passage mechanism, control mechanism for ATPase activity, overview)
Subunits: homodimer

Kikuchi, A.; Asai, K. Reverse gyrase--a topoisomerase which introduces positive superhelical turns into DNA (1984), Nature, 309, 677-681.
Organisms: Sulfolobus acidocaldarius, Sulfolobus acidocaldarius 7
Substrates and products: closed circular DNA + ATP -> positively supercoiled DNA + ADP + phosphate [Sulfolobus acidocaldarius, Sulfolobus acidocaldarius 7]

Bergerat, A.; de Massy, B.; Gadelle, D.; Varoutas, P.C.; Nicolas, A.; Forterre, P. An atypical topoisomerase II from Archaea with implications for meiotic recombination (1997), Nature, 386, 414-417.
Organisms: Saccharolobus shibatae

Jaxel, C.; Bouthier, de la Tour, C.; Duguet, M.; Nadal, M. Reverse gyrase gene from Sulfolobus shibatae B12: gene structure, transcription unit and comparative sequence analysis of the two domains (1996), Nucleic Acids Res., 24, 4668-4675.
Organisms: Saccharolobus shibatae, Saccharolobus shibatae B12
Cloning: gene structure, transcription unit and comparative sequence analysis with two other known reverse gyrases [Saccharolobus shibatae]

Gadelle, D.; Bocs, C.; Graille, M.; Forterre, P. Inhibition of archaeal growth and DNA topoisomerase VI activities by the Hsp90 inhibitor radicicol (2005), Nucleic Acids Res., 33, 2310-2317.
Organisms: Saccharolobus shibatae
Substrates and products: catenated DNA + ATP + H2O -> minicircular DNA + ADP + phosphate (decatenation); relaxed pBR322 plasmid + ATP + H2O -> supercoiled pBR322 plasmid + ADP + phosphate (supercoiling); supercoiled pBR322 plasmid + ATP + H2O -> relaxed pBR322 plasmid + ADP + phosphate (relaxation)
Inhibitors (-): geldanamycin does not inhibit the decatenation and relaxation activities; radicicol (inhibits the decatenation and relaxation activities)
pH optimum: 7.5 (assay at)
Temperature optimum: 74 °C (assay at)

Napoli, A.; Valenti, A.; Salerno, V.; Nadal, M.; Garnier, F.; Rossi, M.; Ciaramella, M. Functional interaction of reverse gyrase with single-strand binding protein of the archaeon Sulfolobus (2005), Nucleic Acids Res., 33, 564-576.
Organisms: Saccharolobus shibatae, Saccharolobus shibatae B12
Activators (+): single-strand binding-protein (from the archaeon Sulfolobus solfataricus. Stimulates all the steps of the reverse gyrase reaction: binding to DNA, DNA cleavage, strand passage and ligation. It also stimulates reverse gyrase positive supercoiling activity on DNA templates associated with the chromatin protein Sul7d) [Saccharolobus shibatae]
Temperature optimum: 70 °C (assay at) [Saccharolobus shibatae]

Valenti, A.; Perugino, G.; D'Amaro, A.; Cacace, A.; Napoli, A.; Rossi, M.; Ciaramella, M. Dissection of reverse gyrase activities: insight into the evolution of a thermostable molecular machine (2008), Nucleic Acids Res., 36, 4587-4597.
Organisms: Saccharolobus solfataricus, Saccharolobus solfataricus P2
Substrates and products: the enzyme induces positive supercoiling into DNA molecules in an ATP-dependent reaction. The isolated ATPase and topoisomerase domains of reverse gyrase form specific physical interactions, retain their own DNA binding and enzymatic activities, and when combined cooperate to achieve the unique ATP-dependent positive supercoiling activity [Saccharolobus solfataricus, Saccharolobus solfataricus P2]
KM: Km-value for ATP is 77.1 mM [Saccharolobus solfataricus]
kcat: turnover number for ATP hydrolysis is 2.55/s [Saccharolobus solfataricus]
kcat/KM: kcat/Km for ATP hydrolysis is 0.033 mM/s [Saccharolobus solfataricus]
pH optimum: 7 (assay at) [Saccharolobus solfataricus]
Temperature optimum: 80 °C (assay at) [Saccharolobus solfataricus]
Stability: the activity of TopR1 and the two separate domains is very sensitive to repeated freezing, excessive dilution and prolonged storage, due to protein degradation [Saccharolobus solfataricus]
Cloning: expression in Escherichia coli [Saccharolobus solfataricus]

Couturier, M.; Bizard, A.H.; Garnier, F.; Nadal, M. Insight into the cellular involvement of the two reverse gyrases from the hyperthermophilic archaeon Sulfolobus solfataricus (2014), BMC Mol. Biol., 15, 18.
Organisms: Saccharolobus solfataricus, Saccharolobus solfataricus P2
Natural substrates and products: negatively supercoiled DNA + ATP + H2O -> positively supercoil DNA + ADP + phosphate (TopR1 is able to positively supercoil DNA only at high temperature, and TopR2 is active at both temperatures are consistent with them having different functions within the cells) [Saccharolobus solfataricus, Saccharolobus solfataricus P2]
Substrates and products: negatively supercoiled DNA + ATP + H2O -> positively supercoil DNA + ADP + phosphate [Saccharolobus solfataricus, Saccharolobus solfataricus P2]
Function: physiological function (the two reverse gyrases of Sulfolobus solfataricus are differently regulated, in terms of protein abundance, in vivo at 80°C and 45°C. TopR2 is present both at high and low temperatures and is therefore presumably required whether cells are dividing or not. By contrast, TopR1 is present only at high temperature where the cell division occurs, suggesting that TopR1 is required for controlling DNA topology associated with cell division activity and/or life at high temperature) [Saccharolobus solfataricus]
Source tissue: culture condition (actively dividing Sulfolobus solfataricus cells contain only small amounts of both reverse gyrases, approximately 50 TopR1 and 125 TopR2 molecules per cell at 80°C. Sulfolobus solfataricus cells are resistant at 45°C for several weeks, but there is neither cell division nor replication initiation; these processes are fully restored upon a return to 80°C. TopR1 is not found after three weeks at 45°C whereas the amount of TopR2 remains constant) [Saccharolobus solfataricus]
Molecular weight: 132600 Da (TopR2, calculated) [Saccharolobus solfataricus]; 145700 Da (TopR1, calculated) [Saccharolobus solfataricus]
pH optimum: 8 (assay at) [Saccharolobus solfataricus]
Temperature optimum: 45 °C (TopR1 is not active at 45°C but that TopR2 exhibits highly positive DNA supercoiling activity at 45°C) [Saccharolobus solfataricus]

Tian, Q.T.; Ding, C.Y.; Song, S.S.; Wang, Y.Q.; Zhang, A.; Miao, Z.H. New tanshinone I derivatives S222 and S439 similarly inhibit topoisomerase I/II but reveal different p53-dependency in inducing G2/M arrest and apoptosis (2018), Biochem. Pharmacol., 154, 255-264 .
Organisms: Homo sapiens
Inhibitors (-): 4-[3-[ethyl(methyl)amino]propyl]furo[3,2-c]phenanthridine-5,10,11(4H)-trione; etoposide (topoisomerase II inhibitor); N,N-dimethyl(6-methyl-10,11-dioxo-10,11-dihydrophenanthro[1,2-b]furan-1-yl)methanaminium (2E)-3-carboxyprop-2-enoate; tanshinone-1 (less than 10% inhibition at 0.005 mM)
IC50: 0.02149 mM for tanshinone-1 (at pH 8.0 and 37°C)
Source tissue: A-549 cell; BEL-7402 cell; CAL-51 cell; HCT-116 cell; HCT-15 cell; HT-29 cell; KB cell; MCF-7 cell; MDA-MB-231 cell; MDA-MB-436 cell; MDA-MB-468 cell; MX-1 cell; SMMC-7721 cell; SPC-A4 cell; SW-620 cell; UWB1.289 cell; UWB1.289+BRCA1 cell

Pogorelcnik, B.; Janezic, M.; Sosic, I.; Gobec, S.; Solmajer, T.; Perdih, A. 4,6-Substituted-1,3,5-triazin-2(1H)-ones as monocyclic catalytic inhibitors of human DNA topoisomerase IIalpha targeting the ATP binding site (2015), Bioorg. Med. Chem., 23, 4218-4229 .
Organisms: Homo sapiens
Substrates and products: ATP + relaxed pBR322 DNA -> ADP + phosphate + supercoiled pBR322 DNA; ATP + supercoiled plasmid pNO1 -> ADP + phosphate + relaxed plasmid pNO1
Inhibitors (-): 2-([[6-(benzylsulfanyl)-4-oxo-4,5-dihydro-1,3,5-triazin-2-yl]sulfanyl]methyl)benzonitrile; 3-([[6-(benzylsulfanyl)-4-oxo-4,5-dihydro-1,3,5-triazin-2-yl]sulfanyl]methyl)benzonitrile; 4-([[6-(benzylsulfanyl)-4-oxo-4,5-dihydro-1,3,5-triazin-2-yl]sulfanyl]methyl)-3-fluorobenzonitrile; 4-([[6-(benzylsulfanyl)-4-oxo-4,5-dihydro-1,3,5-triazin-2-yl]sulfanyl]methyl)benzonitrile; 6-(benzylsulfanyl)-4-(butylsulfanyl)-1,3,5-triazin-2(1H)-one; 6-(benzylsulfanyl)-4-(phenylsulfanyl)-1,3,5-triazin-2(1H)-one; 6-(benzylsulfanyl)-4-(propylsulfanyl)-1,3,5-triazin-2(1H)-one; 6-(benzylsulfanyl)-4-[(cyclobutylmethyl)sulfanyl]-1,3,5-triazin-2(1H)-one; 6-(benzylsulfanyl)-4-[(cyclopropylmethyl)sulfanyl]-1,3,5-triazin-2(1H)-one; 6-(benzylsulfanyl)-4-[[(2-chlorophenyl)methyl]sulfanyl]-1,3,5-triazin-2(1H)-one; 6-(benzylsulfanyl)-4-[[(2-fluorophenyl)methyl]sulfanyl]-1,3,5-triazin-2(1H)-one; 6-(benzylsulfanyl)-4-[[(2-methoxyphenyl)methyl]sulfanyl]-1,3,5-triazin-2(1H)-one; 6-(benzylsulfanyl)-4-[[(2-nitrophenyl)methyl]sulfanyl]-1,3,5-triazin-2(1H)-one; 6-(benzylsulfanyl)-4-[[(3-chlorophenyl)methyl]sulfanyl]-1,3,5-triazin-2(1H)-one; 6-(benzylsulfanyl)-4-[[(3-methoxyphenyl)methyl]sulfanyl]-1,3,5-triazin-2(1H)-one; 6-(benzylsulfanyl)-4-[[(3-nitrophenyl)methyl]sulfanyl]-1,3,5-triazin-2(1H)-one; 6-(benzylsulfanyl)-4-[[(4-chlorophenyl)methyl]sulfanyl]-1,3,5-triazin-2(1H)-one; 6-(benzylsulfanyl)-4-[[(4-fluorophenyl)methyl]sulfanyl]-1,3,5-triazin-2(1H)-one; 6-(benzylsulfanyl)-4-[[(4-nitrophenyl)methyl]sulfanyl]-1,3,5-triazin-2(1H)-one; 6-[(2-phenylethyl)sulfanyl]-9H-purin-2-amine; 9-(4-hydroxy-3,5-dimethoxyphenyl)-8-oxo-5,5a,6,8,8a,9-hexahydro-2H-furo[3',4':6,7]naphtho[2,3-d][1,3]dioxol-5-yl 4,6-O-ethylidenehexopyranoside; ICRF-193; N2-(1,3-benzothiazol-6-yl)-N6-tert-butyl-9H-purine-2,6-diamine; N2-(4-fluorophenyl)-6-[[(1H-1,2,4-triazol-5-yl)sulfanyl]methyl]-1,3,5-triazine-2,4-diamine; N6-tert-butyl-8-ethyl-N2-[2-[2-(morpholin-4-yl)ethoxy]quinolin-6-yl]-5,9-dihydro-4H-purine-2,6-diamine; S-[6-(benzylsulfanyl)-4-oxo-4,5-dihydro-1,3,5-triazin-2-yl] hydrogen carbonothioate; [4-amino-6-(4-fluoroanilino)-1,3,5-triazin-2-yl]methyl morpholine-4-carbodithioate; [4-amino-6-(4-methoxyanilino)-1,3,5-triazin-2-yl]methyl morpholine-4-carbodithioate
IC50: 0.0576 mM for 6-(benzylsulfanyl)-4-[[(3-chlorophenyl)methyl]sulfanyl]-1,3,5-triazin-2(1H)-one (at pH 7.9 and 37°C); 0.0725 mM for 6-(benzylsulfanyl)-4-[[(2-fluorophenyl)methyl]sulfanyl]-1,3,5-triazin-2(1H)-one (at pH 7.9 and 37°C); 0.0941 mM for 6-(benzylsulfanyl)-4-[[(2-chlorophenyl)methyl]sulfanyl]-1,3,5-triazin-2(1H)-one (at pH 7.9 and 37°C); 0.1466 mM for 6-(benzylsulfanyl)-4-[[(4-fluorophenyl)methyl]sulfanyl]-1,3,5-triazin-2(1H)-one (at pH 7.9 and 37°C); 0.1534 mM for 4-([[6-(benzylsulfanyl)-4-oxo-4,5-dihydro-1,3,5-triazin-2-yl]sulfanyl]methyl)benzonitrile (at pH 7.9 and 37°C); 0.2193 mM for 6-(benzylsulfanyl)-4-[[(4-chlorophenyl)methyl]sulfanyl]-1,3,5-triazin-2(1H)-one (at pH 7.9 and 37°C); 0.2347 mM for 6-(benzylsulfanyl)-4-(butylsulfanyl)-1,3,5-triazin-2(1H)-one (at pH 7.9 and 37°C); 0.3767 mM for 6-(benzylsulfanyl)-4-[[(2-nitrophenyl)methyl]sulfanyl]-1,3,5-triazin-2(1H)-one (at pH 7.9 and 37°C); 0.3859 mM for 6-(benzylsulfanyl)-4-[[(4-nitrophenyl)methyl]sulfanyl]-1,3,5-triazin-2(1H)-one (at pH 7.9 and 37°C); 0.481 mM for 6-(benzylsulfanyl)-4-[(cyclopropylmethyl)sulfanyl]-1,3,5-triazin-2(1H)-one (at pH 7.9 and 37°C); 0.4853 mM for 6-(benzylsulfanyl)-4-[[(3-methoxyphenyl)methyl]sulfanyl]-1,3,5-triazin-2(1H)-one (at pH 7.9 and 37°C); 0.4858 mM for 4-([[6-(benzylsulfanyl)-4-oxo-4,5-dihydro-1,3,5-triazin-2-yl]sulfanyl]methyl)-3-fluorobenzonitrile (at pH 7.9 and 37°C); 0.4883 mM for 6-(benzylsulfanyl)-4-[[(3-nitrophenyl)methyl]sulfanyl]-1,3,5-triazin-2(1H)-one (at pH 7.9 and 37°C); 0.522 mM for 2-([[6-(benzylsulfanyl)-4-oxo-4,5-dihydro-1,3,5-triazin-2-yl]sulfanyl]methyl)benzonitrile (at pH 7.9 and 37°C); 0.528 mM for 3-([[6-(benzylsulfanyl)-4-oxo-4,5-dihydro-1,3,5-triazin-2-yl]sulfanyl]methyl)benzonitrile (at pH 7.9 and 37°C); 1 mM for 6-(benzylsulfanyl)-4-(phenylsulfanyl)-1,3,5-triazin-2(1H)-one (at pH 7.9 and 37°C); 1 mM for 6-(benzylsulfanyl)-4-(propylsulfanyl)-1,3,5-triazin-2(1H)-one (at pH 7.9 and 37°C); 1 mM for 6-(benzylsulfanyl)-4-[(cyclobutylmethyl)sulfanyl]-1,3,5-triazin-2(1H)-one (at pH 7.9 and 37°C); 1 mM for S-[6-(benzylsulfanyl)-4-oxo-4,5-dihydro-1,3,5-triazin-2-yl] hydrogen carbonothioate (at pH 7.9 and 37°C); 1 mM for 6-(benzylsulfanyl)-4-[[(2-methoxyphenyl)methyl]sulfanyl]-1,3,5-triazin-2(1H)-one (IC50 above 1.0 mM, at pH 7.9 and 37°C)

de Oliveira Figueiredo, P.; Perdomo, R.T.; Garcez, F.R.; de Fatima Cepa Matos, M.; de Carvalho, J.E.; Garcez, W.S. Further constituents of Galianthe thalictroides (Rubiaceae) and inhibition of DNA topoisomerases I and IIalpha by its cytotoxic beta-carboline alkaloids (2014), Bioorg. Med. Chem. Lett., 24, 1358-1361 .
Organisms: Homo sapiens
Natural substrates and products: supercoiled DNA + ATP -> relaxed DNA + ADP + phosphate
Cofactors: ATP
Inhibitors (-): 1-(hydroxymethyl)-3-(2-hydroxypropan-2-yl)-2-(5-methoxy-9H-beta-carbolin-1-yl)-cyclopentanol; 1-methyl-3-(2-hydroxypropan-2-yl)-2-(5-methoxy-9H-beta-carbolin-1-yl)-cyclopentanol
Source tissue: 786-O cell; B16-F10 cell; MCF-7 cell; UACC-62 cell

Pogorelcnik, B.; Brvar, M.; Zajc, I.; Filipic, M.; Solmajer, T.; Perdih, A. Monocyclic 4-amino-6-(phenylamino)-1,3,5-triazines as inhibitors of human DNA topoisomerase IIalpha (2014), Bioorg. Med. Chem. Lett., 24, 5762-5768 .
Organisms: Homo sapiens
Cofactors: ATP (dependent on)
Inhibitors (-): 6-[(2-phenylethyl)sulfanyl]-9H-purin-2-amine; 6-[(cyclopentylsulfanyl)methyl]-N2-(4-fluorophenyl)-1,3,5-triazine-2,4-diamine; 6-[[(1-cyclopentyl-1H-tetrazol-5-yl)sulfanyl]methyl]-N2-(4-fluorophenyl)-1,3,5-triazine-2,4-diamine; 6-[[(5-cyclopropyl-1,3,4-oxadiazol-2-yl)sulfanyl]methyl]-N2-(4-fluorophenyl)-1,3,5-triazine-2,4-diamine; N2-(1,3-benzothiazol-6-yl)-N6-cycloheptyl-5,9-dihydro-4H-purine-2,6-diamine; N2-(1,3-benzothiazol-6-yl)-N6-tert-butyl-5,9-dihydro-4H-purine-2,6-diamine; N2-(4-fluorophenyl)-6-[[(1-methyl-1H-tetrazol-5-yl)sulfanyl]methyl]-1,3,5-triazine-2,4-diamine; N2-(4-fluorophenyl)-6-[[(1-propyl-1H-imidazol-2-yl)sulfanyl]methyl]-1,3,5-triazine-2,4-diamine; N2-(4-fluorophenyl)-6-[[(1H-tetrazol-5-yl)sulfanyl]methyl]-1,3,5-triazine-2,4-diamine; N6-tert-butyl-8-ethyl-N2-[2-[2-(morpholin-4-yl)ethoxy]quinolin-6-yl]-5,9-dihydro-4H-purine-2,6-diamine; [4-amino-6-(4-fluoroanilino)-1,3,5-triazin-2-yl]methyl 4-methylpiperazine-1-carbodithioate; [4-amino-6-(4-fluoroanilino)-1,3,5-triazin-2-yl]methyl cyclohexyl(methyl)carbamodithioate; [4-amino-6-(4-fluoroanilino)-1,3,5-triazin-2-yl]methyl morpholine-4-carbodithioate; [4-amino-6-(4-methoxyanilino)-1,3,5-triazin-2-yl]methyl morpholine-4-carbodithioate; [4-amino-6-(4-methoxyanilino)-1,3,5-triazin-2-yl]methyl piperidine-1-carbodithioate
IC50: 0.139 mM for [4-amino-6-(4-fluoroanilino)-1,3,5-triazin-2-yl]methyl morpholine-4-carbodithioate (pH and temperature not specified in the publication); 0.229 mM for [4-amino-6-(4-methoxyanilino)-1,3,5-triazin-2-yl]methyl morpholine-4-carbodithioate (pH and temperature not specified in the publication); 0.337 mM for N2-(4-fluorophenyl)-6-[[(1H-tetrazol-5-yl)sulfanyl]methyl]-1,3,5-triazine-2,4-diamine (pH and temperature not specified in the publication); 1 mM for 6-[(cyclopentylsulfanyl)methyl]-N2-(4-fluorophenyl)-1,3,5-triazine-2,4-diamine (pH and temperature not specified in the publication); 1 mM for [4-amino-6-(4-fluoroanilino)-1,3,5-triazin-2-yl]methyl 4-methylpiperazine-1-carbodithioate (pH and temperature not specified in the publication); 1 mM for [4-amino-6-(4-fluoroanilino)-1,3,5-triazin-2-yl]methyl cyclohexyl(methyl)carbamodithioate (pH and temperature not specified in the publication); 1 mM for [4-amino-6-(4-methoxyanilino)-1,3,5-triazin-2-yl]methyl piperidine-1-carbodithioate (pH and temperature not specified in the publication); 1 mM for 6-[[(1-cyclopentyl-1H-tetrazol-5-yl)sulfanyl]methyl]-N2-(4-fluorophenyl)-1,3,5-triazine-2,4-diamine (pH and temperature not specified in the publication); 1 mM for N2-(4-fluorophenyl)-6-[[(1-methyl-1H-tetrazol-5-yl)sulfanyl]methyl]-1,3,5-triazine-2,4-diamine (pH and temperature not specified in the publication); 1 mM for 6-[[(5-cyclopropyl-1,3,4-oxadiazol-2-yl)sulfanyl]methyl]-N2-(4-fluorophenyl)-1,3,5-triazine-2,4-diamine (pH and temperature not specified in the publication); 1 mM for N2-(4-fluorophenyl)-6-[[(1-propyl-1H-imidazol-2-yl)sulfanyl]methyl]-1,3,5-triazine-2,4-diamine (pH and temperature not specified in the publication)
Source tissue: Hep-G2 cell; HUVEC cell; MCF-7 cell

Vann, K.R.; Erguen, Y.; Zencir, S.; Oncuoglu, S.; Osheroff, N.; Topcu, Z. Inhibition of human DNA topoisomerase IIalpha by two novel ellipticine derivatives (2016), Bioorg. Med. Chem. Lett., 26, 1809-1812 .
Organisms: Homo sapiens
Natural substrates and products: supercoiled DNA + ATP + H2O -> relaxed DNA + ADP + phosphate
Cofactors: ATP (dependent on)
Inhibitors (-): 2-methyl-N-methyl-5-demethyl ellipticinium iodide (the compound inhibits DNA cleavage without altering the ability of topoisomerase IIalpha to bind its DNA substrate); ellipticine (i.e. 5,11-dimethyl-6H-pyrido[4,3-b]carbazole); N-methyl-5-demethyl ellipticine (the compound inhibits DNA cleavage without altering the ability of topoisomerase IIalpha to bind its DNA substrate)

Zabka, A.; Polit, J.; Bernasinska, J.; Maszewski, J. DNA topoisomerase II-dependent control of the cell cycle progression in root meristems of Allium cepa (2014), Cell Biol. Int., 38, 355-367 .
Organisms: Allium cepa
Cofactors: ATP (dependent on)
Inhibitors (-): doxorubicin; ICRF-193
Function: physiological function (the enzyme controls the cell cycle progression in root meristems of Allium cepa)
Localisation: nucleolus; nucleoplasm
Source tissue: root apical meristem
Subunits: x * 50000, SDS-PAGE

Jacobsen, R.G.; Mazloumi Gavgani, F.; Mellgren, G.; Lewis, A.E. DNA Topoisomerase IIalpha contributes to the early steps of adipogenesis in 3T3-L1 cells (2016), Cell. Signal., 28, 1593-1603 .
Organisms: Mus musculus
Cofactors: ATP (dependent on)
Function: physiological function (DNA topoisomerase IIalpha plays an important role in adipogenesis during mitotic clonal expansion in a phosphoinositide 3-kinase/mTOR-dependent manner)
Expression: down-regulated (inhibition of phosphoinositide 3-kinase with LY294002 and of mTOR with rapamycin consistently reduces the expression of the enzyme); up-regulated (enzyme expression in 3T3-L1 cells is induced within 16 h after the initiation of the differentiation programme, peaks at 24 h and rapidly declines thereafter)
Source tissue: 3T3-L1 cell

Chen, W.; Shen, Y.; Li, Z.; Zhang, M.; Lu, C.; Shen, Y. Design and synthesis of 2-phenylnaphthalenoids as inhibitors of DNA topoisomeraseIIalpha and antitumor agents (2014), Eur. J. Med. Chem., 86, 782-796 .
Organisms: Homo sapiens
Natural substrates and products: supercoiled pBR322 DNA + ATP + H2O -> relaxed pBR322 DNA + ADP + phosphate
Cofactors: ATP (dependent on)
Inhibitors (-): (3-(6-methoxynaphthalen-2-yl)phenyl)methanol; (4-(6-methoxynaphthalen-2-yl)phenyl)methanol; 1-(2-hydroxy-5-(6-hydroxynaphthalen-2-yl)-3-nitrophenyl)ethanone; 1-(2-hydroxy-5-(6-methoxynaphthalen-2-yl)-3-nitrophenyl)ethanone; 1-(4-(6-methoxynaphthalen-2-yl)phenyl)ethanol; 2-(2-hydroxy-5-(6-hydroxynaphthalen-2-yl)phenyl)acetic acid; 2-(2-hydroxyethyl)-5-(6-methoxynaphthalen-2-yl)phenol; 2-(3,4-dimethoxyphenyl)-6-methoxynaphthalene; 2-(4-(6-methoxynaphthalen-2-yl)phenyl)acetic acid; 2-(6-hydroxynaphthalen-2-yl)-4-methylbenzoic acid; 2-acetoxy-5-(6-methoxynaphthalen-2-yl)benzyl acetate; 2-hydroxy-3-methoxy-5-(6-methoxynaphthalen-2-yl)benzaldehyde; 2-hydroxy-4-(6-hydroxynaphthalen-2-yl)benzoic acid; 2-hydroxy-5-(6-hydroxynaphthalen-2-yl )-3-methoxybenzaldehyde; 2-hydroxy-5-(6-hydroxynaphthalen-2-yl)benzaldehyde; 2-hydroxy-5-(6-hydroxynaphthalen-2-yl)benzoic acid; 2-hydroxy-5-(6-methoxynaphthalen-2-yl)benzoic acid; 2-methoxy-5-(6-methoxynaphthalen-2-yl)benzaldehyde; 2-methoxy-6-(3-(trifluoromethyl)phenyl)naphthalene; 2-methoxy-6-(4-(trifluoromethyl)phenyl)naphthalene; 2-methoxy-6-(4-nitro-3-(trifluoromethyl)phenyl)naphthalene; 4-(6-hydroxynaphthalen-2-yl)benzene-1,2-diol; 4-(6-methoxynaphthalen-2-yl)-2-methylaniline; 4-(6-methoxynaphthalen-2-yl)aniline; 4-(6-methoxynaphthalen-2-yl)phenol; 4-hydroxy-3-(6-hydroxynaphthalen-2-yl)benzaldehyde; 4-hydroxy-3-(6-methoxynaphthalen-2-yl)benzaldehyde; 6-(3,4-dimethoxyphenyl)naphthalen-2-ol; 6-(3-(hydroxymethyl)phenyl)naphthalen-2-ol; 6-(4-(1-hydroxyethyl)phenyl)naphthalen-2-ol; 6-(4-(hydroxymethyl)phenyl)naphthalen-2-ol; 6-(4-amino-3-methylphenyl)naphthalen-2-ol; 6-(4-aminophenyl)naphthalen-2-ol; 6-(4-hydroxy-3-(2-hydroxyethyl)phenyl)naphthalen-2-ol; 6-(4-hydroxy-3-(hydroxymethyl)phenyl)naphthalen-2-ol; 6-(4-hydroxyphenyl)naphthalen-2-ol; 6-(4-nitro-3-(trifluoromethyl)phenyl)naphthalen-2-ol; etoposide; methyl 2-(2-hydroxy-4-(6-methoxynaphthalen-2-yl)phenyl)acetate; methyl 2-(2-hydroxy-5-(6-hydroxynaphthalen-2-yl)phenyl)acetate; methyl 2-(4-(6-methoxynaphthalen-2-yl)phenyl)acetate; methyl 2-hydroxy-2-(4-(6-methoxynaphthalen-2-yl)phenyl)acetate; methyl 2-hydroxy-4-(6-methoxynaphthalen-2-yl)benzoate; methyl 2-hydroxy-5-(6-methoxynaphthalen-2-yl)benzoate; methyl 3-(6-hydroxynaphthalen-2-yl)-4-methylbenzoate; methyl 3-(6-methoxynaphthalen-2-yl)-4-methylbenzoate; methyl 4-(6-methoxynaphthalen-2-yl)benzoate; methyl 4-hydroxy-3-(6-hydroxynaphthalen-2-yl)benzoate; methyl 4-hydroxy-3-(6-methoxynaphthalen-2-yl)benzoate
Source tissue: A-549 cell; HeLa cell; MDA-MB-231 cell

Enzyme: EC 5.6.2.2: DNA topoisomerase (ATP-hydrolysing).
Jamroze 2014, Protein: rgy (A3MU01)
Jamroze 2014, Names used: Reverse gyrase
Hanaoka 2013, Names used: topo II; Topoisomerase II
Bizard 2011, Names used: Reverse gyrase; TopR2
Ponder 2011, Names used: DNA topoisomerase IIalpha; topoIIalpha; type IIalpha DNA topoisomerase
Corbett 2007, Protein: top6A (Q8PUB7), top6B (Q8PUB8) (Q8PUB7: subunit A, Q8PUB8: subunit B) [Methanosarcina mazei, Methanosarcina mazei DSM 3647]; top6A (O05208), top6B (O05207) (O05208: subunit A, O05207: subunit B) [Saccharolobus shibatae]
Corbett 2007, Names used: MmT6 [Methanosarcina mazei]; SsT6 [Saccharolobus shibatae]; topo VI [Saccharolobus shibatae, Methanosarcina mazei]
Schmidt 2012, Names used: Topoisomerase II; type IIA topoisomerase
Kikuchi 1984, Names used: Reverse gyrase [Sulfolobus acidocaldarius]; type II DNA topoisomerase [Sulfolobus acidocaldarius]
Bergerat 1997, Protein: top6A (O05208), top6B (O05207) (O05208: subunit A, O05207: subunit B)
Bergerat 1997, Names used: topo VI; type II topoisomerase
Jaxel 1996, Protein: rgy (P74759) [Saccharolobus shibatae, Saccharolobus shibatae B12]
Jaxel 1996, Names used: topR [Saccharolobus shibatae]
Gadelle 2005, Protein: top6B (O05207), top6A (O05208) (O05207: subunit B, O05208: subunit A)
Gadelle 2005, Names used: DNA topoisomerase VI
Napoli 2005, Names used: Reverse gyrase [Saccharolobus shibatae]
Valenti 2008, Names used: Reverse gyrase [Saccharolobus solfataricus]; TopR1 [Saccharolobus solfataricus]
Couturier 2014, Names used: Reverse gyrase (Sulfolobus solfataricus, like most Crenarchaeota, contains two genes each encoding a reverse gyrase, TopR1 and TopR2) [Saccharolobus solfataricus]; TopR1 [Saccharolobus solfataricus]; TopR2 [Saccharolobus solfataricus]
Tian 2018, Names used: DNA topoisomerase II; Top2
Pogorelcnik 2015, Names used: DNA topoisomerase IIalpha; tIIalpha
de Oliveira Figueiredo 2014, Protein: TOP2A (P11388)
de Oliveira Figueiredo 2014, Names used: DNA topoisomerase IIalpha; Top2alpha
Pogorelcnik 2014, Protein: TOP2A (P11388)
Pogorelcnik 2014, Names used: DNA topoisomerase IIalpha; tIIalpha
Vann 2016, Protein: TOP2A (P11388)
Vann 2016, Names used: DNA topoisomerase IIalpha
Zabka 2014, Names used: ATP-dependent topoisomerase; DNA topoisomerase II; topo II
Jacobsen 2016, Protein: Top2a (Q01320)
Jacobsen 2016, Names used: DNA topoisomerase IIalpha; Topo IIalpha
Chen 2014, Protein: TOP2A (P11388)
Chen 2014, Names used: DNA topoisomeraseIIalpha; topoIIalpha